EC 1.3.1.9: enoyl-[acyl-carrier-protein] reductase (NADH) (BRENDA) (part 14 of 14)

Protein in Burkholderia pseudomallei 1710b: fabI (Q3JQY0) [Liu 2011]
Substrates and products in Burkholderia pseudomallei 1710b: crotonyl-CoA + NADH + H+ -> butyryl-CoA + NAD+ [Liu 2011]; crotonyl-[acyl-carrier-protein] + NADH + H+ -> butyryl-[acyl-carrier-protein] + NAD+ [Liu 2011]; catalyzes the NADH-dependent reduction of 2-trans-dodecenoyl-CoA via a sequential Bi Bi mechanism [Liu 2011]; trans-2-decenoyl-CoA + NADH + H+ -> decanoyl-CoA + NAD+ [Liu 2011]; trans-2-dodecenoyl-CoA + NADH + H+ -> dodecanoyl-CoA + NAD+ [Liu 2011]

Protein in Yersinia pestis A1122: fabV (Q8Z9U1) [Neckles 2016]
Natural substrates and products in Yersinia pestis A1122: an acyl-[acyl-carrier protein] + NAD+ -> a trans-2,3-dehydroacyl-[acyl-carrier protein] + NADH + H+ [Neckles 2016]
Substrates and products in Yersinia pestis A1122: trans-2-decenoyl-CoA + NADH + H+ -> ? [Neckles 2016]; trans-2-dodecenoyl-CoA + NADH + H+ -> ? [Neckles 2016]; trans-2-octenoyl-CoA + NADH + H+ -> ? [Neckles 2016]; trans-2-octenoyl-[acyl-carrier protein] + NADH + H+ -> ? [Neckles 2016]

Protein in Burkholderia mallei ATCC 23344: fabV (Q62L02) (gene fabV) [Lu 2010]
Substrates and products in Burkholderia mallei ATCC 23344: (2E)-2-dodecenoyl-CoA + NADH + H+ -> dodecanoyl-CoA + NAD+ [Lu 2010]; crotonyl-[acyl-carrier protein] + NAD+ -> ? + NADH + H+ [Lu 2010]; crotonyl-[acyl-carrier protein] + NADH -> butyryl-[acyl-carrier protein] + NAD+ [Lu 2010]; activity measurement using NAD+ cofactor and substrate 2-dodecenoyl-CoA [Lu 2010]

Protein in Brucella abortus: fabI-2 (Q57A95), Q57EU5 (fabI-2 (Q57A95): isoform Fabl2; Q57EU5: isoform Fabl1) [Lei 2012]
Substrates and products in Brucella abortus: enzyme is active with substrates of all fatty acid chain lengths [Lei 2012]
Function in Brucella abortus: physiological function (expression in Escherichia coli restores growth and the fatty acid synthesis of the Escherichia coli fabl temperature sensitive mutant JP1111 under nonpermissive conditions) [Lei 2012]
Names used in Brucella abortus: Fabl1 [Lei 2012]; Fabl2 [Lei 2012]

Protein in Aurantiochytrium sp.: studied in [Cheng 2016]
Inhibitors (-) in Aurantiochytrium sp.: isoniazid [Cheng 2016]; triclosan [Cheng 2016]
Names used in Aurantiochytrium sp.: enoyl-ACP reductase [Cheng 2016]; FabI [Cheng 2016]

Protein in Mycobacterium tuberculosis ATCC 25618: inhA (P9WGR1) [Parikh 2000, He 2007, Schroeder 2005b, Subba Rao 2008b, Guardia 2016, Pedgaonkar 2014, Rotta 2015, Luckner 2010b, Da Costa 2012, Xia 2018, Molle 2010, Kruh 2007, Mahfuz 2020]
Substrates and products in Mycobacterium tuberculosis ATCC 25618: trans-2-dodecenoyl-CoA + NADH + H+ -> dodecanoyl-CoA + NAD+ [Parikh 2000, Guardia 2016, Rotta 2015, Molle 2010]; trans-2-hexadecenoyl-CoA + NADH + H+ -> hexadecanoyl-CoA + NAD+ [Parikh 2000]; trans-2-octenoyl-CoA + NADH + H+ -> octanoyl-CoA + NAD+ [He 2007]; trans-2-decenoyl-CoA + NADH + H+ -> decanoyl-CoA + NAD+ [Pedgaonkar 2014]

Protein in Leishmania donovani AG83: E9BQL7 [Yadav 2021]
Natural substrates and products in Leishmania donovani AG83: a trans-2,3-dehydroacyl-[acyl-carrier protein] + NADH + H+; comment, then products: NADH is the preferred cofactor an acyl-[acyl-carrier protein] + NAD+ [Yadav 2021]; a trans-2,3-dehydroacyl-[acyl-carrier protein] + NADPH + H+ -> an acyl-[acyl-carrier protein] + NADP+ [Yadav 2021]
Substrates and products in Leishmania donovani AG83: a trans-2,3-dehydroacyl-[acyl-carrier protein] + NADH + H+ NADH is the preferred cofactor; products: an acyl-[acyl-carrier protein] + NAD+ [Yadav 2021]; a trans-2,3-dehydroacyl-[acyl-carrier protein] + NADPH + H+ -> an acyl-[acyl-carrier protein] + NADP+ [Yadav 2021]

Protein in Allium ampeloprasum: studied in [Lessire 1982]
Specific activity in Allium ampeloprasum: 0.0036 µmol/min/mg (parenchyma) [Lessire 1982]; 0.008 µmol/min/mg (epidermis) [Lessire 1982]
Source tissue in Allium ampeloprasum: leaf (parenchymal and epidermal cells) [Lessire 1982]

Protein in Bacillus cereus: fabI (Q81GI3) [Kim 2010]
Crystal structure in Bacillus cereus: apo form and in the ternary complex with NADP+ and an indole naphthyridinone inhibitor, to 3.0 and 2.2 A resolution, respectively. The two structures are almost identical, except for the three stretches that are disordered in the apo form. The apo form exists as a homo-dimer in both crystal and solution, while the ternary complex forms a homo-tetramer. The three stretches disordered in the apo structure are important in the cofactor and the inhibitor binding as well as in tetramer formation [Kim 2010]
Cloning in Bacillus cereus: expression in Escherichia coli [Kim 2010]
Names used in Bacillus cereus: FabI [Kim 2010]

Protein in Bacillus subtilis 168: studied in [Kim 2007]; fabI (P54616) (isoform FabI) [Kim 2011]
Substrates and products in Bacillus subtilis 168: acyl-[acyl-carrier protein] + NAD+ -> trans-2,3-dehydroacyl-[acyl-carrier protein] + NADH + H+ [Kim 2007]

Protein in Mycolicibacterium smegmatis ATCC 700084: inhA (P42829) [Parikh 2000]
Substrates and products in Mycolicibacterium smegmatis ATCC 700084: trans-2-dodecenoyl-CoA + NADH + H+ -> dodecanoyl-CoA + NAD+ [Parikh 2000]; trans-2-hexadecenoyl-CoA + NADH + H+ -> hexadecanoyl-CoA + NAD+ [Parikh 2000]

Protein in Klebsiella pneumoniae: A0A0G3SXJ0, W9BFS8 (A0A0G3SXJ0: isoform FabV, cf. EC 1.3.1.44; W9BFS8: isoform FabI) [Mahfuz 2020]
Inhibitors (-) in Klebsiella pneumoniae: carfilzomib (proteasome inhibitor, shows a high binding affinity and binds strongly to the active sites of FabI and FabV proteins, and Mycobacterium tuberculosis InhA; proteasome inhibitor, shows a high binding affinity and binds strongly to the active sites of FabI and FabV proteins, and Mycobacterium tuberculosis InhA) [Mahfuz 2020]
Names used in Klebsiella pneumoniae: FabV [Mahfuz 2020]

Protein in Corynebacterium ammoniagenes: studied in [Seyama 1977]
Cofactors in Corynebacterium ammoniagenes: NADH transfer of the pro-S hydrogen of NADH (form B) [Seyama 1977]

Protein in Staphylococcus aureus RN4220: studied in [Park 2007]
Substrates and products in Staphylococcus aureus RN4220: acyl-[acyl-carrier protein] + NAD+ -> trans-2,3-dehydroacyl-[acyl-carrier protein] + NADH + H+ [Park 2007]

Protein in Streptococcus pneumoniae KCTC 3932: studied in [Kwon 2009]
Substrates and products in Streptococcus pneumoniae KCTC 3932: activity measurement by reduction of the trans-2-octenoyl N-acetylcysteamine as substrate and NADH as cofactor [Kwon 2009]

Protein in Escherichia coli MG1655: fabI (P0AEK4) (gene fabI) [Yao 2010]
Substrates and products in Escherichia coli MG1655: activity detection via measurement of NADPH production by reduction of crotonoyl-CoA [Yao 2010]

Protein in Francisella tularensis SCHU S4: fabI (Q5NGQ3) [Mehboob 2010, Hevener 2012]; studied in [Kingry 2013]

Protein in Francisella tularensis subsp. tularensis Schu 4: fabI (Q5NGQ3) [Mehboob 2015]
Natural substrates and products in Francisella tularensis subsp. tularensis Schu 4: an acyl-[acyl-carrier protein] + NAD+ -> a trans-2,3-dehydroacyl-[acyl-carrier protein] + NADH + H+ [Mehboob 2015]

Protein in Staphylococcus aureus MRSA: studied in [Kim 2015]
Substrates and products in Staphylococcus aureus MRSA: trans-2-octenoyl N-acetylcysteamine + NADH + H+ -> ? [Kim 2015]

Protein in Bacillus cereus DSM 31: fabI (Q81GI3) [Kim 2010]

Protein in Aurantiochytrium sp. CGMCC 6208: studied in [Cheng 2016]

Protein in Mycobacterium avium 330/88 / Mycobacterium kansasii 235/80: studied in [Pflegr 2021]

References:
[Lessire 1982] Lessire, R.; Stumpf, P.K. Nature of the fatty acid synthetase systems in parenchymal and epidermal cells of Allium porrum L. leaves (1982), Plant Physiol., 73, 614-618.
[Seyama 1977] Seyama, Y.; Kasama, T.; Yamakawa, T.; Kawaguchi, A.; Okuda, S. Stereochemical studies of hydrogen incorporation from nucleotides with fatty acid synthetase from Brevibacterium ammoniagenes (1977), J. Biochem., 81, 1167-1173.
[Kim 2007] Kim, K.H.; Park, J.K.; Ha, B.H.; Moon, J.H.; Kim, E.E. Crystallization and preliminary X-ray crystallographic analysis of enoyl-ACP reductase III (FabL) from Bacillus subtilis (2007), Acta Crystallogr. Sect. F, 63, 246-248.
[Park 2007] Park, H.S.; Yoon, Y.M.; Jung, S.J.; Kim, C.M.; Kim, J.M.; Kwak, J.H. Antistaphylococcal activities of CG400549, a new bacterial enoyl-acyl carrier protein reductase (FabI) inhibitor (2007), J. Antimicrob. Chemother., 60, 568-574.
[Kim 2010] Kim, S.J.; Ha, B.H.; Kim, K.H.; Hong, S.K.; Shin, K.J.; Suh, S.W.; Kim, E.E. Dimeric and tetrameric forms of enoyl-acyl carrier protein reductase from Bacillus cereus (2010), Biochem. Biophys. Res. Commun., 400, 517-522.
[Lu 2010] Lu, H.; Tonge, P.J. Mechanism and inhibition of the FabV enoyl-ACP reductase from Burkholderia mallei (2010), Biochemistry, 49, 1281-1289.
[Kwon 2009] Kwon, Y.J.; Fang, Y.; Xu, G.H.; Kim, W.G. Aquastatin A, a new inhibitor of enoyl-acyl carrier protein reductase from Sporothrix sp. FN611 (2009), Biol. Pharm. Bull., 32, 2061-2064.
[Yao 2010] Yao, J.; Zhang, Q.; Min, J.; He, J.; Yu, Z. Novel enoyl-ACP reductase (FabI) potential inhibitors of Escherichia coli from Chinese medicine monomers (2010), Bioorg. Med. Chem. Lett., 20, 56-59.
[Mehboob 2010] Mehboob, S.; Truong, K.; Santarsiero, B.D.; Johnson, M.E. Structure of the Francisella tularensis enoyl-acyl carrier protein reductase (FabI) in complex with NAD(+) and triclosan (2010), Acta Crystallogr. Sect. F, 66, 1436-1440.
[Liu 2011] Liu, N.; Cummings, J.E.; England, K.; Slayden, R.A.; Tonge, P.J. Mechanism and inhibition of the FabI enoyl-ACP reductase from Burkholderia pseudomallei (2011), J. Antimicrob. Chemother., 66, 564-573.
[Kingry 2013] Kingry, L.C.; Cummings, J.E.; Brookman, K.W.; Bommineni, G.R.; Tonge, P.J.; Slayden, R.A. The Francisella tularensis FabI enoyl-acyl carrier protein reductase gene is essential to bacterial viability and is expressed during infection (2013), J. Bacteriol., 195, 351-358.
[Hevener 2012] Hevener, K.E.; Mehboob, S.; Su, P.C.; Truong, K.; Boci, T.; Deng, J.; Ghassemi, M.; Cook, J.L.; Johnson, M.E. Discovery of a novel and potent class of F. tularensis enoyl-reductase (FabI) inhibitors by molecular shape and electrostatic matching (2012), J. Med. Chem., 55, 268-279.
[Kim 2011] Kim, K.H.; Ha, B.H.; Kim, S.J.; Hong, S.K.; Hwang, K.Y.; Kim, E.E. Crystal structures of enoyl-ACP reductases I (FabI) and III (FabL) from B. subtilis (2011), J. Mol. Biol., 406, 403-415.
[Lei 2012] Lei, M.; Ma, J.; Wang, H. Identification of two enoyl-ACP reductase FabI1 and FabI2 in Brucella abortus (2012), Prog. Biochem. Biophys., 39, 464-471.
[Neckles 2016] Neckles, C.; Pschibul, A.; Lai, C.T.; Hirschbeck, M.; Kuper, J.; Davoodi, S.; Zou, J.; Liu, N.; Pan, P.; Shah, S.; Daryaee, F.; Bommineni, G.R.; Lai, C.; Simmerling, C.; Kisker, C.; Tonge, P.J. Selectivity of pyridone- and diphenyl ether-based inhibitors for the Yersinia pestis FabV enoyl-ACP reductase (2016), Biochemistry, 55, 2992-3006.
[Mehboob 2015] Mehboob, S.; Song, J.; Hevener, K.E.; Su, P.C.; Boci, T.; Brubaker, L.; Truong, L.; Mistry, T.; Deng, J.; Cook, J.L.; Santarsiero, B.D.; Ghosh, A.K.; Johnson, M.E. Structural and biological evaluation of a novel series of benzimidazole inhibitors of Francisella tularensis enoyl-ACP reductase (FabI) (2015), Bioorg. Med. Chem. Lett., 25, 1292-1296.
[Kim 2015] Kim, Y.G.; Seo, J.H.; Kwak, J.H.; Shin, K.J. Discovery of a potent enoyl-acyl carrier protein reductase (FabI) inhibitor suitable for antistaphylococcal agent (2015), Bioorg. Med. Chem. Lett., 25, 4481-4486.
[Cheng 2016] Cheng, Y.R.; Sun, Z.J.; Cui, G.Z.; Song, X.; Cui, Q. A new strategy for strain improvement of Aurantiochytrium sp. based on heavy-ions mutagenesis and synergistic effects of cold stress and inhibitors of enoyl-ACP reductase (2016), Enzyme Microb. Technol., 93-94, 182-190.
[Parikh 2000] Parikh, S.; Xiao, G.; Tonge, P. Inhibition of InhA, the enoyl reductase from Mycobacterium tuberculosis, by triclosan and isoniazid (2000), Biochemistry, 39, 7645-7650 .
[He 2007] He, X.; Alian, A.; Ortiz de Montellano, P. Inhibition of the Mycobacterium tuberculosis enoyl acyl carrier protein reductase InhA by arylamides (2007), Bioorg. Med. Chem., 15, 6649-6658 .
[Schroeder 2005b] Schroeder, E.; Basso, L.; Santos, D.; De Souza, O. Molecular dynamics simulation studies of the wild-type, I21V, and I16T mutants of isoniazid-resistant Mycobacterium tuberculosis enoyl reductase (InhA) in complex with NADH Toward the understanding of NADH-InhA different affinities (2005), Biophys. J., 89, 876-884 .
[Subba Rao 2008b] Subba Rao, G.; Vijayakrishnan, R.; Kumar, M. Structure-based design of a novel class of potent inhibitors of InhA, the enoyl acyl carrier protein reductase from Mycobacterium tuberculosis A computer modelling approach (2008), Chem. Biol. Drug Des., 72, 444-449 .
[Guardia 2016] Guardia, A.; Gulten, G.; Fernandez, R.; Gomez, J.; Wang, F.; Convery, M.; Blanco, D.; Martinez, M.; Perez-Herran, E.; Alonso, M.; Ortega, F.; Rullas, J.; Calvo, D.; Mata, L.; Young, R.; Sacchettini, J.; Mendoza-Losana, A.; Remuinan, M. N-Benzyl-4-((heteroaryl)methyl)benzamides a new class of direct NADH-dependent 2-trans enoyl-acyl carrier protein reductase (InhA) inhibitors with antitubercular activity (2016), ChemMedChem, 11, 687-701 .
[Pedgaonkar 2014] Pedgaonkar, G.; Sridevi, J.; Jeankumar, V.; Saxena, S.; Devi, P.; Renuka, J.; Yogeeswari, P.; Sriram, D. Development of 2-(4-oxoquinazolin-3(4H)-yl)acetamide derivatives as novel enoyl-acyl carrier protein reductase (InhA) inhibitors for the treatment of tuberculosis (2014), Eur. J. Med. Chem., 86, 613-627 .
[Rotta 2015] Rotta, M.; Pissinate, K.; Villela, A.; Back, D.; Timmers, L.; Bachega, J.; De Souza, O.; Santos, D.; Basso, L.; Machado, P. Piperazine derivatives Synthesis, inhibition of the Mycobacterium tuberculosis enoyl-acyl carrier protein reductase and SAR studies (2015), Eur. J. Med. Chem., 90, 436-447 .
[Luckner 2010b] Luckner, S.; Liu, N.; Am Ende, C.; Tonge, P.; Kisker, C. A slow, tight binding inhibitor of InhA, the enoyl-acyl carrier protein reductase from Mycobacterium tuberculosis (2010), J. Biol. Chem., 285, 14330-14337 .
[Da Costa 2012] Da Costa, A.; Pauli, I.; Dorn, M.; Schroeder, E.; Zhan, C.; De Souza, O. Conformational changes in 2-trans-enoyl-ACP (CoA) reductase (InhA) from M. tuberculosis induced by an inorganic complex A molecular dynamics simulation study (2012), J. Mol. Model., 18, 1779-1790 .
[Xia 2018] Xia, Y.; Zhou, Y.; Carter, D.; McNeil, M.; Choi, W.; Halladay, J.; Berry, P.; Mao, W.; Hernandez, V.; O'Malley, T.; Korkegian, A.; Sunde, B.; Flint, L.; Woolhiser, L.; Scherman, M.; Gruppo, V.; Hastings, C.; Robertson, G.; Ioerger, T.; Sacchettini, J. Discovery of a cofactor-independent inhibitor of Mycobacterium tuberculosis InhA (2018), Life Sci. Alliance, 1, e201800025 .
[Molle 2010] Molle, V.; Gulten, G.; Vilcheze, C.; Veyron-Churlet, R.; Zanella-Cleon, I.; Sacchettini, J.; Jacobs Jr, W.; Kremer, L. Phosphorylation of InhA inhibits mycolic acid biosynthesis and growth of Mycobacterium tuberculosis (2010), Mol. Microbiol., 78, 1591-1605 .
[Kruh 2007] Kruh, N.; Rawat, R.; Ruzsicska, B.; Tonge, P. Probing mechanisms of resistance to the tuberculosis drug isoniazid Conformational changes caused by inhibition of InhA, the enoyl reductase from Mycobacterium tuberculosis (2007), Protein Sci., 16, 1617-1627 .
[Mahfuz 2020] Mahfuz, A.; Stambuk Opazo, F.; Aguilar, L.; Iqbal, M. Carfilzomib as a potential inhibitor of NADH-dependent enoyl-acyl carrier protein reductases of Klebsiella pneumoniae and Mycobacterium tuberculosis as a drug target enzyme insights from molecular docking and molecular dynamics (2020), J. Biomol. Struct. Dyn., 30, 1-17 .
[Pflegr 2021] Pflegr, V.; Horvath, L.; Stolariova, J.; Pal, A.; Kordulakova, J.; Bosze, S.; Vinsova, J.; Kratky, M. Design and synthesis of 2-(2-isonicotinoylhydrazineylidene)propanamides as InhA inhibitors with high antitubercular activity (2021), Eur. J. Med. Chem., 223, 113668 .
[Yadav 2021] Yadav, S.; Mandal, H.; Saravanan, V.; Das, P.; Singh, S. In vitro and in silico analysis of L. donovani enoyl acyl carrier protein reductase - A possible drug target (2021), J. Biomol. Struct. Dyn., 39, 6056-6069 .